Pathway: L-histidine biosynthesis
Organism: Chlorobium phaeovibrioides (strain DSM 265 / 1930) (Prosthecochloris vibrioformis (strain DSM 265))

Class: Amino-acid biosynthesis

Sub-pathway: L-histidine from 5-phospho-alpha-D-ribose 1-diphosphate
Step 1 of 9: ATP phosphoribosyltransferase, gene hisG (Cvib_0307), UniProt A4SCX0, EC 2.4.2.17
  1-(5-phospho-beta-D-ribosyl)-ATP + diphosphate = 5-phospho-alpha-D-ribose 1-diphosphate + ATP [RHEA:18473]
  Cofactors: Mg(2+)
  Regulation: Feedback inhibited by histidine.
  Location: Cytoplasm
  Function: Catalyzes the condensation of ATP and 5-phosphoribose 1-diphosphate to form N'-(5'-phosphoribosyl)-ATP (PR-ATP). Has a crucial role in the pathway because the rate of histidine biosynthesis seems to be controlled primarily by regulation of HisG enzymatic activity.
  Evidence for the pathway: by sequence model
Step 3 of 9: Phosphoribosyl-AMP cyclohydrolase, gene hisI (Cvib_1481), UniProt A4SG83, EC 3.5.4.19
  1-(5-phospho-beta-D-ribosyl)-5'-AMP + H2O = 1-(5-phospho-beta-D-ribosyl)-5-[(5-phospho-beta-D-ribosylamino)methylideneamino]imidazole-4-carboxamide [RHEA:20049]
  Cofactors: Mg(2+), Zn(2+)
  Location: Cytoplasm
  Evidence for the pathway: by sequence model
Step 4 of 9: 1-(5-phosphoribosyl)-5-[(5-phosphoribosylamino)methylideneamino] imidazole-4-carboxamide isomerase, gene hisA (Cvib_1475), UniProt A4SG77, EC 5.3.1.16
  1-(5-phospho-beta-D-ribosyl)-5-[(5-phospho-beta-D-ribosylamino)methylideneamino]imidazole-4-carboxamide = 5-[(5-phospho-1-deoxy-D-ribulos-1-ylimino)methylamino]-1-(5-phospho-beta-D-ribosyl)imidazole-4-carboxamide [RHEA:15469]
  Location: Cytoplasm
  Evidence for the pathway: by sequence model
Step 5 of 9: Imidazole glycerol phosphate synthase subunit HisF, gene hisF (Cvib_1338), UniProt A4SFU1, EC 4.3.2.10
  5-[(5-phospho-1-deoxy-D-ribulos-1-ylimino)methylamino]-1-(5-phospho-beta-D-ribosyl)imidazole-4-carboxamide + L-glutamine = D-erythro-1-(imidazol-4-yl)glycerol 3-phosphate + 5-amino-1-(5-phospho-beta-D-ribosyl)imidazole-4-carboxamide + L-glutamate + H(+) [RHEA:24793]
  Location: Cytoplasm
  Evidence for the pathway: by sequence model
Step 6 of 9: Imidazoleglycerol-phosphate dehydratase, gene hisB (Cvib_1111), UniProt A4SF66, EC 4.2.1.19
  D-erythro-1-(imidazol-4-yl)glycerol 3-phosphate = 3-(imidazol-4-yl)-2-oxopropyl phosphate + H2O [RHEA:11040]
  Location: Cytoplasm
  Evidence for the pathway: by sequence model
Step 7 of 9: Histidinol-phosphate aminotransferase, gene hisC (Cvib_0754), UniProt A4SE60, EC 2.6.1.9
  L-histidinol phosphate + 2-oxoglutarate = 3-(imidazol-4-yl)-2-oxopropyl phosphate + L-glutamate [RHEA:23744]
  Cofactors: pyridoxal 5'-phosphate
  Evidence for the pathway: by sequence model
